Organism: Lactobacillus acidophilus (strain ATCC 700396 / NCK56 / N2 / NCFM)

Sub-pathway: XMP from xanthine
Step 1 of 1: Xanthine phosphoribosyltransferase, gene xpt (LBA0240), UniProt Q5FMD9, EC 2.4.2.22
  XMP + diphosphate = xanthine + 5-phospho-alpha-D-ribose 1-diphosphate [RHEA:10800]
  Location: Cytoplasm
  Evidence for the pathway: by sequence model

Pathway: XMP biosynthesis via salvage pathway (purine metabolism) in Lactobacillus acidophilus (strain ATCC 700396 / NCK56 / N2 / NCFM).
